MtmOIV, Oxygenase (MITE MITE0000016; uniprot Q194P4, genpept CAK50794.2)

Organism: Streptomyces argillaceus
Cluster: mithramycin (MIBiG BGC0000247)
Cofactors: FAD

Reaction 1: decarboxylation
  COC(C(=O)C(O)C(C)=O)C1Cc2cc3cc(OC4CC(OC5CC(O)C(O)C(C)O5)C(O)C(C)O4)c(C)c(O)c3c(O)c2C(=O)C1(OC1CC(OC2CC(OC3CC(C)(O)C(O)C(C)O3)C(O)C(C)O2)C(O)C(C)O1)C(=O)O => COC(C(=O)C(O)C(C)=O)C1Cc2cc3cc(OC4CC(OC5CC(O)C(O)C(C)O5)C(O)C(C)O4)c(C)c(O)c3c(O)c2C(=O)C1OC1CC(OC2CC(OC3CC(C)(O)C(O)C(C)O3)C(O)C(C)O2)C(O)C(C)O1 [intermediate]
  reaction SMARTS: [#6:1]-[#8:2]-[#6:3](-[#6:11]1-[#6:47](-[#6](-[#8])=[#8])(-[#8:48]-[#6:49]2-[#8:76]-[#6:74](-[#6:75])-[#6:72](-[#8:73])-[#6:51](-[#8:52]-[#6:53]3-[#8:71]-[#6:69](-[#6:70])-[#6:67](-[#8:68])-[#6:55](-[#8:56]-[#6:57]4-[#8:66]-[#6:64](-[#6:65])-[#6:62](-[#8:63])-[#6:59](-[#8:61])(-[#6:60])-[#6:58]-4)-[#6:54]-3)-[#6:50]-2)-[#6:45](=[#8:46])-[#6:44]2:[#6:13](:[#6:14]:[#6:15]3:[#6:41](:[#6:42]:2-[#8:43]):[#6:39](-[#8:40]):[#6:37](-[#6:38]):[#6:17](-[#8:18]-[#6:19]2-[#8:36]-[#6:34](-[#6:35])-[#6:32](-[#8:33])-[#6:21](-[#8:22]-[#6:23]4-[#8:31]-[#6:29](-[#6:30])-[#6:27](-[#8:28])-[#6:25](-[#8:26])-[#6:24]-4)-[#6:20]-2):[#6:16]:3)-[#6:12]-1)-[#6:4](-[#6:6](-[#6:8](=[#8:10])-[#6:9])-[#8:7])=[#8:5]>>[#6:1]-[#8:2]-[#6:3](-[#6:11]1-[#6:47](-[#8:48]-[#6:49]2-[#8:76]-[#6:74](-[#6:75])-[#6:72](-[#8:73])-[#6:51](-[#8:52]-[#6:53]3-[#8:71]-[#6:69](-[#6:70])-[#6:67](-[#8:68])-[#6:55](-[#8:56]-[#6:57]4-[#8:66]-[#6:64](-[#6:65])-[#6:62](-[#8:63])-[#6:59](-[#8:61])(-[#6:60])-[#6:58]-4)-[#6:54]-3)-[#6:50]-2)-[#6:45](=[#8:46])-[#6:44]2:[#6:13](:[#6:14]:[#6:15]3:[#6:41](:[#6:42]:2-[#8:43]):[#6:39](-[#8:40]):[#6:37](-[#6:38]):[#6:17](-[#8:18]-[#6:19]2-[#8:36]-[#6:34](-[#6:35])-[#6:32](-[#8:33])-[#6:21](-[#8:22]-[#6:23]4-[#8:31]-[#6:29](-[#6:30])-[#6:27](-[#8:28])-[#6:25](-[#8:26])-[#6:24]-4)-[#6:20]-2):[#6:16]:3)-[#6:12]-1)-[#6:4](-[#6:6](-[#6:8](=[#8:10])-[#6:9])-[#8:7])=[#8:5]
  evidence: In vitro assay; doi:10.1021/ja055750t
Reaction 2: oxidation
  COC1C(O)=C(C(C)=O)OC(=O)C2(OC3CC(OC4CC(OC5CC(C)(O)C(O)C(C)O5)C(O)C(C)O4)C(O)C(C)O3)C(=O)c3c(cc4cc(OC5CC(OC6CC(O)C(O)C(C)O6)C(O)C(C)O5)c(C)c(O)c4c3O)CC12 => COC(C(=O)C(O)C(C)=O)C1Cc2cc3cc(OC4CC(OC5CC(O)C(O)C(C)O5)C(O)C(C)O4)c(C)c(O)c3c(O)c2C(=O)C1(OC1CC(OC2CC(OC3CC(C)(O)C(O)C(C)O3)C(O)C(C)O2)C(O)C(C)O1)C(=O)O [intermediate]
  reaction SMARTS: [#6:1]-[#8:2]-[#6:3]1-[#6:78]2-[#6:13](-[#6:43](-[#6:45]3:[#6:75](-[#8:76]):[#6:74]4:[#6:48](:[#6:49]:[#6:50](:[#6:70](:[#6:72]:4-[#8:73])-[#6:71])-[#8:51]-[#6:52]4-[#8:69]-[#6:67](-[#6:68])-[#6:65](-[#8:66])-[#6:54](-[#8:55]-[#6:56]5-[#8:64]-[#6:62](-[#6:63])-[#6:60](-[#8:61])-[#6:58](-[#8:59])-[#6:57]-5)-[#6:53]-4):[#6:47]:[#6:46]:3-[#6:77]-2)=[#8:44])(-[#8:14]-[#6:15]2-[#8:42]-[#6:40](-[#6:41])-[#6:38](-[#8:39])-[#6:17](-[#8:18]-[#6:19]3-[#8:37]-[#6:35](-[#6:36])-[#6:33](-[#8:34])-[#6:21](-[#8:22]-[#6:23]4-[#8:32]-[#6:30](-[#6:31])-[#6:28](-[#8:29])-[#6:25](-[#8:27])(-[#6:26])-[#6:24]-4)-[#6:20]-3)-[#6:16]-2)-[#6:11](=[#8:12])-[#8:10]-[#6:6](-[#6:7](=[#8:9])-[#6:8])=[#6:4]-1-[#8:5]>>[#6:1]-[#8:2]-[#6:3](-[#6:78]1-[#6:13](-[#6:11](-[#8:10])=[#8:12])(-[#8:14]-[#6:15]2-[#8:42]-[#6:40](-[#6:41])-[#6:38](-[#8:39])-[#6:17](-[#8:18]-[#6:19]3-[#8:37]-[#6:35](-[#6:36])-[#6:33](-[#8:34])-[#6:21](-[#8:22]-[#6:23]4-[#8:32]-[#6:30](-[#6:31])-[#6:28](-[#8:29])-[#6:25](-[#8:27])(-[#6:26])-[#6:24]-4)-[#6:20]-3)-[#6:16]-2)-[#6:43](=[#8:44])-[#6:45]2:[#6:46](:[#6:47]:[#6:48]3:[#6:74](:[#6:75]:2-[#8:76]):[#6:72](-[#8:73]):[#6:70](-[#6:71]):[#6:50](-[#8:51]-[#6:52]2-[#8:69]-[#6:67](-[#6:68])-[#6:65](-[#8:66])-[#6:54](-[#8:55]-[#6:56]4-[#8:64]-[#6:62](-[#6:63])-[#6:60](-[#8:61])-[#6:58](-[#8:59])-[#6:57]-4)-[#6:53]-2):[#6:49]:3)-[#6:77]-1)-[#6:4](-[#6:6](-[#6:7](=[#8:9])-[#6:8])-[#8])=[#8:5]
  evidence: In vitro assay; doi:10.1021/ja055750t
Reaction 3: oxidation
  COC1C(O)=C(C(C)=O)C(=O)C2(OC3CC(OC4CC(OC5CC(C)(O)C(O)C(C)O5)C(O)C(C)O4)C(O)C(C)O3)C(=O)c3c(cc4cc(OC5CC(OC6CC(O)C(O)C(C)O6)C(O)C(C)O5)c(C)c(O)c4c3O)CC12 => COC1C(O)=C(C(C)=O)OC(=O)C2(OC3CC(OC4CC(OC5CC(C)(O)C(O)C(C)O5)C(O)C(C)O4)C(O)C(C)O3)C(=O)c3c(cc4cc(OC5CC(OC6CC(O)C(O)C(C)O6)C(O)C(C)O5)c(C)c(O)c4c3O)CC12 [intermediate]
  reaction SMARTS: [#6:1]-[#8:2]-[#6:3]1-[#6:77]2-[#6:12](-[#6:42](-[#6:44]3:[#6:74](-[#8:75]):[#6:73]4:[#6:47](:[#6:48]:[#6:49](:[#6:69](:[#6:71]:4-[#8:72])-[#6:70])-[#8:50]-[#6:51]4-[#8:68]-[#6:66](-[#6:67])-[#6:64](-[#8:65])-[#6:53](-[#8:54]-[#6:55]5-[#8:63]-[#6:61](-[#6:62])-[#6:59](-[#8:60])-[#6:57](-[#8:58])-[#6:56]-5)-[#6:52]-4):[#6:46]:[#6:45]:3-[#6:76]-2)=[#8:43])(-[#8:13]-[#6:14]2-[#8:41]-[#6:39](-[#6:40])-[#6:37](-[#8:38])-[#6:16](-[#8:17]-[#6:18]3-[#8:36]-[#6:34](-[#6:35])-[#6:32](-[#8:33])-[#6:20](-[#8:21]-[#6:22]4-[#8:31]-[#6:29](-[#6:30])-[#6:27](-[#8:28])-[#6:24](-[#8:26])(-[#6:25])-[#6:23]-4)-[#6:19]-3)-[#6:15]-2)-[#6:10](=[#8:11])-[#6:6](-[#6:7](=[#8:9])-[#6:8])=[#6:4]-1-[#8:5]>>[#6:1]-[#8:2]-[#6:3]1-[#6:77]2-[#6:12](-[#6:42](-[#6:44]3:[#6:74](-[#8:75]):[#6:73]4:[#6:47](:[#6:48]:[#6:49](:[#6:69](:[#6:71]:4-[#8:72])-[#6:70])-[#8:50]-[#6:51]4-[#8:68]-[#6:66](-[#6:67])-[#6:64](-[#8:65])-[#6:53](-[#8:54]-[#6:55]5-[#8:63]-[#6:61](-[#6:62])-[#6:59](-[#8:60])-[#6:57](-[#8:58])-[#6:56]-5)-[#6:52]-4):[#6:46]:[#6:45]:3-[#6:76]-2)=[#8:43])(-[#8:13]-[#6:14]2-[#8:41]-[#6:39](-[#6:40])-[#6:37](-[#8:38])-[#6:16](-[#8:17]-[#6:18]3-[#8:36]-[#6:34](-[#6:35])-[#6:32](-[#8:33])-[#6:20](-[#8:21]-[#6:22]4-[#8:31]-[#6:29](-[#6:30])-[#6:27](-[#8:28])-[#6:24](-[#8:26])(-[#6:25])-[#6:23]-4)-[#6:19]-3)-[#6:15]-2)-[#6:10](=[#8:11])-[#8]-[#6:6](-[#6:7](=[#8:9])-[#6:8])=[#6:4]-1-[#8:5]
  evidence: In vitro assay; doi:10.1021/ja055750t

References: doi:10.1021/ja055750t